Reaction: CDP + Dihydrolipoate <-> H2O + dCDP + Lipoate (SABIO-RK)

Lactobacillus leichmannii: ribonucleoside-triphosphate reductase (EC 1.17.4.2), rtpR (Q59490). Source: Purification and properties of cobamide-dependent ribonucleotide reductase from Lactobacillus leichmannii (PMID 5924645).
  Dihydrolipoate + CDP => dCDP + Lipoate + H2O; activated by ATP; cofactor Coenzyme B12, Mg2+; pH 7.5, 37 °C; concentration(Dihydrolipoate) 0.06 M, concentration(ATP) 0.008 M, Km(CDP) 0.00095 M, concentration(Mg2+) 0.02 M, concentration(Coenzyme B12) 4e-06 M